Peroxisome proliferator-activated receptor alpha activation leading to early life stage mortality via increased reactive oxygen species production
Adverse outcome pathway 613, AOP-Wiki. Short name: PPARα activation leading to ELS mortality via ROS

Abstract:
This Adverse Outcome Pathway (AOP) describes the mechanistic sequence linking activation of peroxisome proliferator-activated receptor alpha (PPARα) to early life stage mortality in aquatic vertebrates. Activation of PPARα increases fatty acid β-oxidation, which disrupts oxidative phosphorylation (OXPHOS) coupling and elevates reactive oxygen species (ROS) production. The resulting mitochondrial dysfunction and oxidative stress decrease vascular integrity, induce hemopericardium, and culminate in early developmental mortality. The AOP integrates well-established molecular mechanisms of energy metabolism with observable developmental endpoints in fish embryos. It provides a biologically coherent framework to assess developmental toxicity of PPARα agonists, including per- and polyfluoroalkyl substances (PFAS) and fibrates, supporting new approach methodologies (NAMs), read-across, and next-generation risk assessment applications.

Events in order:
1. Molecular initiating event: Activation, PPARα [molecular level]
2. Key event: Increase, Fatty acid beta-oxidation [cellular level]
3. Key event: Decrease, Coupling of oxidative phosphorylation [cellular level]
4. Key event: Increase, Reactive oxygen species [cellular level]
5. Key event: Decrease, Vascular integrity [tissue level]
6. Key event: Increase, Hemopericardium [organ level]
7. Adverse outcome: Increase, Early Life Stage Mortality [individual level]

Causal links:
- Activation, PPARα leads to Increase, Fatty acid beta-oxidation (adjacent)
- Increase, Fatty acid beta-oxidation leads to Decrease, Coupling of oxidative phosphorylation (adjacent)
- Decrease, Coupling of oxidative phosphorylation leads to Increase, Reactive oxygen species (adjacent)
- Increase, Reactive oxygen species leads to Decrease, Vascular integrity (adjacent)
- Decrease, Vascular integrity leads to Increase, Hemopericardium (adjacent)
- Increase, Hemopericardium leads to Increase, Early Life Stage Mortality (adjacent)

Taxa (evidence): zebrafish
Life stages: Embryo, Juvenile
Sex: Unspecific

Background:
The AOP was developed to capture the conserved mitochondrial and oxidative stress mechanisms underlying developmental toxicity following PPARα activation. Chemicals such as PFAS, phthalates, and fibrates activate PPARα, enhancing fatty acid oxidation and increasing ROS generation. Disruption of mitochondrial coupling and energy depletion leads to vascular leakage and cardiac defects that contribute to embryo lethality. This AOP builds on existing AOPs describing PPARα activation (Event 227) and oxidative stress (Event 1115) to form a metabolism-centered AOP network relevant to fish early life stages.

Development strategy:
A systematic evidence-gathering strategy was applied to identify and evaluate studies linking key events (KEs) and key event relationships (KERs):
-
Databases searched: PubMed, AOP-Wiki, OECD AOP-KB, Web of Science (2010–2025).
-
Search terms: PPARα activation, β-oxidation, OXPHOS, ROS, ATP depletion, vascular integrity, hemopericardium, mortality, zebrafish, PFAS, fibrate.
-
Inclusion criteria: Experimental or mechanistic studies demonstrating sequential or causal linkage between KEs, preferably with dose–response or temporal concordance data.
-
Approach: Literature screening and expert evaluation to identify essentiality, biological plausibility, and empirical support consistent with OECD AOP development guidelines (2018).

Evidence for chemical initiation (Activation, PPARα):
Fibrates are ligands of PPARα (Staels et al. 1998).
Phthalates
MHEP (CAS 4376-20-9) directly binds in vitro to PPARα (Lapinskas et al. 2005) and activates this receptor in transactivation assays PPARα (Lapinskas et al. 2005), (Maloney and Waxman 1999), (Hurst and Waxman 2003), (Bility et al. 2004), (Lampen, Zimnik, and Nau 2003), (Venkata et al. 2006) ]. DEHP (CAS 117-81-7) has not been found to bind and activate PPARα (Lapinskas et al. 2005), (Maloney and Waxman 1999). However, the recent studies shown activation of PPARα (ToxCastTM Data).
Notably, PPARα are responsive to DEHP in vitro as they are translocated to the nucleus (in primary Sertoli cells) (Dufour et al. 2003), (Bhattacharya et al. 2005). Expression of PPARα [mRNA and protein] has been reported to be also modulated by phthtalates: (to be up-regulated in vivo upon DEHP treatment (Xu et al. 2010) and down-regulated by Diisobutyl phthalate (DiBP) (Boberg et al. 2008)).
Perfluorooctanoic Acid (PFOA) is known to activate PPARα (Vanden Heuvel et al. 2006).
Organotin
Tributyltin (TBT) activates all three heterodimers of PPAR with RXR, primarily through its interaction with RXR (le Maire et al. 2009)

Regulatory relevance (Increase, Early Life Stage Mortality):
Poor early life stage survival is an endpoint of major relevance to environmental regulators, as it is likely to lead to population decline. Early-life stage, acute and chronic test guidelines have been established by the Organisation for Economic Co-operation and Development (OECD), U.S. Environmental Protection Agency (EPA) and Environment and Climate Change Canada (ECCC), and are currently used in risk assessments to set limits for safe exposures. Aquatic test guidlines are most prevalent and include OECD210, OECD229, EPA850.1400 and ECCC EPS 1/RM/28 for fish and OECD241 for frogs.

Overall assessment:
The AOP demonstrates strong biological plausibility, particularly for the upstream molecular and cellular events. Empirical support is robust for PPARα activation, β-oxidation increase, and ROS formation, which are consistently observed across multiple vertebrate species and chemical stressors. Empirical evidence linking oxidative stress to vascular and cardiac outcomes is moderate but reproducible. Quantitative understanding of the relationships between intermediate and apical events is developing, with growing omics and imaging datasets supporting semi-quantitative modeling. The AOP has moderate to high overall confidence and is suitable for screening-level hazard identification and mechanistic read-across.

Domain of applicability:
Aspect | Applicability
Taxa | Teleost fish (e.g., Danio rerio, Oryzias latipes); mechanistic conservation across vertebrates.
Life stage | Embryonic and early larval development.
Sex | Non-sex-specific (early life stage).
Biological systems | Liver (metabolic activation), mitochondria (energy homeostasis), and cardiovascular system (vascular integrity).

Essentiality of the key events:
Key Event | Essentiality Evidence | Type of Evidence
Event 227: PPARα activation (MIE) | Knockdown or knockout of ppara in zebrafish blocks β-oxidation induction and oxidative stress after exposure to PPARα agonists. | Direct
Event 1312: Fatty acid β-oxidation (Increase) | Inhibition of β-oxidation (e.g., by etomoxir) reduces ROS formation and prevents cardiac toxicity. | Direct
Event 1446: Coupling of OXPHOS (Decrease) | Reduced mitochondrial membrane potential and respiratory coupling precede ROS accumulation and ATP depletion. | Direct
Event 1115: ROS (Increase) | ROS scavengers (e.g., N-acetylcysteine) or antioxidants mitigate vascular and cardiac damage, supporting causality. | Direct
Event 2384: Vascular integrity (Decrease) | Vascular permeability assays correlate with ROS burden and cardiac edema severity. | Indirect
Event 2383: Hemopericardium (Increase) | Reversible upon antioxidant treatment or metabolic rescue. | Indirect
Event 947: Early life stage mortality (Increase) | Occurs downstream of cumulative mitochondrial and vascular dysfunction. | Outcome

Weight of evidence:
Biological Plausibility
High. The mechanistic sequence aligns with established mitochondrial physiology: excessive fatty acid oxidation leads to electron leakage from the respiratory chain, ROS formation, oxidative damage to vascular endothelium, and developmental cardiac failure. The sequence has strong mechanistic coherence across vertebrates.
Empirical Support
Moderate to high. Multiple independent studies in zebrafish embryos and mammalian hepatocytes demonstrate:
-
PPARα activation induces β-oxidation genes (acox1, cpt1a, echs1).
-
OXPHOS uncoupling and ROS increase within 24–48 hours of exposure.
-
ROS elevation precedes vascular collapse and hemopericardium in fish embryos.
-
Temporal and dose concordance between intermediate and apical events is well supported.
Quantitative Understanding
Moderate. Dose–response data exist for several KEs, including ROS induction and mortality. Transcriptomic and metabolomic data enable modeling of upstream relationships, but quantitative linkage between oxidative stress and vascular integrity remains semi-quantitative.

Known modulating factors:
Modulating Factor (MF) | Influence or Outcome | KER(s) Involved
Antioxidant capacity | High antioxidant levels (e.g., glutathione, superoxide dismutase, catalase) can buffer ROS accumulation, mitigating oxidative stress and reducing vascular and cardiac toxicity. | ROS (increase) → Vascular integrity (decrease); ROS (increase) → Hemopericardium (increase)
Oxygen availability | Hypoxic or low-oxygen conditions decrease mitochondrial ROS generation, attenuating downstream vascular effects, while hyperoxia enhances ROS formation and vascular damage. | OXPHOS coupling (decrease) → ROS (increase)
Nutritional and metabolic status | Lipid-rich diets or high energy reserves enhance fatty acid β-oxidation and PPARα activation, increasing ROS and developmental toxicity risk. | PPARα activation (increase) → Fatty acid β-oxidation (increase); β-oxidation (increase) → OXPHOS coupling (decrease)
Temperature | Elevated temperature increases metabolic rate and mitochondrial respiration, enhancing ROS production and sensitivity to mitochondrial uncoupling. | OXPHOS coupling (decrease) → ROS (increase)
Chemical lipophilicity | Highly lipophilic compounds bioaccumulate in lipid-rich tissues, leading to stronger PPARα activation and more pronounced metabolic and oxidative effects. | PPARα activation (increase) → β-oxidation (increase)
Developmental stage | Early embryonic stages are more susceptible due to immature antioxidant defenses and higher mitochondrial activity. | ROS (increase) → Vascular integrity (decrease); Vascular integrity (decrease) → Hemopericardium (increase)
Mitochondrial density and activity | Tissues with high mitochondrial content (e.g., heart, liver) are more vulnerable to OXPHOS disruption and oxidative injury. | OXPHOS coupling (decrease) → ROS (increase); ROS (increase) → Vascular integrity (decrease)
Exposure duration and timing | Prolonged or early developmental exposures amplify cumulative ROS burden and downstream damage, while short, late exposures may be reversible. | Across all KERs—temporal accumulation enhances downstream outcomes
Chemical co-exposure (e.g., PPARγ or CAR agonists) | May synergistically amplify or modulate PPARα-driven metabolic changes and oxidative stress. | PPARα activation (increase) → downstream metabolic and ROS pathways

Quantitative considerations:
While no fully parameterized quantitative AOP model exists, several dose–response relationships are established:
-
ROS levels above ~2× baseline associate with mitochondrial uncoupling and decreased ATP.
-
A ≥40% reduction in ATP or mitochondrial potential predicts vascular leakage onset.
-
Hemopericardium incidence correlates with ROS intensity and exposure concentration (e.g., EC50 ~50–100 µM PFOA-equivalents).

Potential applications:
-
Supports chemical read-across and prioritization of PPARα agonists for developmental toxicity screening.
-
Provides mechanistic context for non-animal test methods assessing mitochondrial and oxidative stress pathways.
-
Applicable for Adverse Outcome Network integration with hepatic steatosis and mitochondrial dysfunction AOPs.
-
Facilitates NGRA and IATA development focused on energy metabolism perturbation and oxidative stress biomarkers.